Tricarboxylic acid cycle in Edwardsiella ictaluri (strain 93-146)

Class: Carbohydrate metabolism

Sub-pathway: succinate from succinyl-CoA (ligase route)
Step 1 of 1: Succinate--CoA ligase [ADP-forming] subunit beta, gene sucC (NT01EI_2866), UniProt C5BEM7, EC 6.2.1.5
  succinyl-CoA + ADP + phosphate => succinate + ATP + CoA [RHEA:17661]
  succinyl-CoA + GDP + phosphate => GTP + succinate + CoA [RHEA:22120]
  Cofactors: Mg(2+)
  Evidence for the pathway: by sequence model
